Pathway: D-alanine biosynthesis
Organism: Methanococcus maripaludis (strain DSM 14266 / JCM 13030 / NBRC 101832 / S2 / LL)

Class: Amino-acid biosynthesis

Sub-pathway: D-alanine from L-alanine
Step 1 of 1: Alanine racemase, gene alr (MMP1512), UniProt Q6LX41, EC 5.1.1.1
  L-alanine = D-alanine [RHEA:20249]
  Cofactors: pyridoxal 5'-phosphate
  Evidence for the pathway: by sequence model
